Organism: not recorded

Reactions catalysed
1D-Myo-inositol 3,4-bisphosphate + Water => 1D-myo-Inositol 3-phosphate + Phosphate

Enzyme or complex: Type I inositol 3,4-bisphosphate 4-phosphatase (Inositol polyphosphate-4-phosphatase, UniProt Q8MUM1)